EC 3.4.24.6: leucolysin

Other names: Leucostoma neutral proteinase
Class: Hydrolases (EC 3.-.-.-) > Acting on peptide bonds (peptidases) (EC 3.4.-.-) > Metalloendopeptidases (EC 3.4.24.-)
Reaction catalysed:
- Cleavage of 1-Phe-|-Val-2, 5-His-|-Leu-6, 14-Ala-|-Leu-15, 20-Gly-|-Glu-21, 23-Gly-|-Phe-24 and 24-Phe-|-Phe-25 bonds in insulin B chain as well as N-blocked dipeptides
Comments:
- From the venom of the western cottonmouth moccasin snake (Agkistrodon piscivorus leucostoma).
